PCDHAC2
Organism: Homo sapiens
Identifier: Q9Y5I4
Protein name: Protocadherin alpha-C2

Regulation collected from pathway and interaction resources:
1. PCDHAC2 (Protocadherin alpha-C2) acts on PCDHAC2 [CellChatDB; PMID 32694982, 35253643]

Intercellular roles and location: adhesion, cell adhesion, cell surface, cell surface ligand, intracellular, plasma membrane, plasma membrane transmembrane, receptor, transmembrane, transmembrane predicted